A drug

[Properties]
  Formula: C4H10N2. 2HCl. xH2O

[Efficacy]
  Anthelmintic

[Targets]
  GABA-gated chloride channel

Name of this drug: Piperazine dihydrochloride (USP)
KEGG drug D09653
Also called: Piperazine dihydrochloride hydrate

[Classification]
  Anatomical Therapeutic Chemical (ATC) classification > P ANTIPARASITIC PRODUCTS, INSECTICIDES AND REPELLENTS > P02 ANTHELMINTICS > P02C ANTINEMATODAL AGENTS > P02CB Piperazine and derivatives > P02CB01 Piperazine
  Antimicrobials > Antiparasitics > Antinematodal agents > Piperazine and derivatives

[Comment]
  ATC code: P02CB01
  Chemical structure group: DG01023

[Cross-references]
  PubChem: 124490393
  LigandBox: D09653
